Organism: Homo sapiens
Source: NetPath pathway

Members (39):
AKT1, ATF1, CASP9, CHUK, CREB1, FES, FYN, GRB2, HRAS, IKBKB, IL11, IL11RA, IL6ST, JAK1, JAK2, MAP2K1, MAP2K2, MAPK1, MAPK3, PDPK1, PIAS1, PIAS3, PIK3R1, PIK3R2, PRKCA, PRKCB, PTPA, PTPN11, RAF1, RB1, RELA, RPS6, RPS6KA1, RPS6KB1, SRC, STAT1, STAT3, TYK2, YES1

Category: Interleukin-11 (IL-11)